# T-box(Val) regulon

Organism: Lactobacillus acidophilus NCFM
Source: RegPrecise 3
Regulator type: RNA regulatory element
Size: 3 genes in 2 operons
Method: comparative genomics reconstruction; positions are relative to the first gene's start codon

Regulated operons:
- brnQ-brnQ. Element: TACACACTATGAATA... at -300 (score 102.1). Genes: brnQ (LBA1222): Branched-chain amino acid transport system carrier protein; brnQ (LBA1224): Branched-chain amino acid transport system carrier protein.
- valS. Element: ACAAAGCCATAATCA... at -246 (score 86.4). Genes: valS (LBA0794): Valyl-tRNA synthetase (EC 6.1.1.9).

Biological process: Amino acid metabolism
Effector: Val-tRNA
Regulator family: RF00230
Regulog: T-box(Val) - Lactobacillaceae
